Slc25a47 (MGI:MGI:2144766)
Organism: Mus musculus
Type: Gene Ontology causal activity model

Other statements:
- Slc25a47 (located in mitochondrion) [PMID 18614015]